Causal activity model. Organism: Danio rerio.

1. activity of srrm4 (part of U2-type spliceosomal complex) [direct assay: PMID 30833759]
   part of: mRNA splicing, via spliceosome [PMID 30833759]

Gene products: srrm4

Model: enabled by srrm4 Drer